MNXR181699: aldehyde dehydrogenase [NAD(P)+]

Reaction: (5Z,8Z,11Z,14Z)-eicosatetraenoate + NADPH = neoabietadienal + NADP(+) + H2O
Not balanced or not checked.
Compounds:
- (5Z,8Z,11Z,14Z)-eicosatetraenoate (MNXM1107770; chebi:32395), C20H31O2, charge -1, SMILES CCCCC/C=C\C/C=C\C/C=C\C/C=C\CCCC(=O)[O-]
- NADPH (MNXM738702; chebi:57783), C21H26N7O17P3, charge -4, SMILES NC(=O)C1=CN([C@@H]2O[C@H](COP(=O)([O-])OP(=O)([O-])OC[C@H]3O[C@@H](N4C=NC5=C4N=CN=C5N)[C@H](OP(=O)([O-])[O-])[C@@H]3O)[C@@H](O)[C@H]2O)C=CC1
- neoabietadienal (MNXM165010; metacycM:CPD-8711), C20H30O, charge 0, SMILES CC(C)=C1C=C2CCC3[C@](C)(CCC[C@@]3(C)C=O)[C@H]2CC1
- NADP(+) (MNXM5; chebi:58349), C21H25N7O17P3, charge -3, SMILES NC(=O)C1=CC=C[N+]([C@@H]2O[C@H](COP(=O)([O-])OP(=O)([O-])OC[C@H]3O[C@@H](N4C=NC5=C4N=CN=C5N)[C@H](OP(=O)([O-])[O-])[C@@H]3O)[C@@H](O)[C@H]2O)=C1
- H2O (WATER; mnx:WATER), H2O, charge 0, SMILES [H]O[H]
EC numbers: 1.2.1.5 (aldehyde dehydrogenase [NAD(P)(+)])

The same reaction in each source database:
- ModelSEED rxn36381 (aldehyde dehydrogenase [NAD(P)+]; ALDEHYDE-DEHYDROGENASE-NADORNOP+-RXN.c.metaexp.ARACHIDONIC_ACID_CPD-8711_NADP_NADPH; ALDH; aldehyde:NAD(P)+ oxidoreductase): H2O + NADP + neoabietadienal = NADPH + Arachidonate
